Riboflavin biosynthesis in Wolinella succinogenes (strain ATCC 29543 / DSM 1740 / CCUG 13145 / JCM 31913 / LMG 7466 / NCTC 11488 / FDC 602W) (Vibrio succinogenes)

Class: Cofactor biosynthesis

Sub-pathway: 2-hydroxy-3-oxobutyl phosphate from D-ribulose 5-phosphate
Step 1 of 1: 3,4-dihydroxy-2-butanone 4-phosphate synthase, gene ribB (WS1222), UniProt Q7M936, EC 4.1.99.12
  D-ribulose 5-phosphate = (2S)-2-hydroxy-3-oxobutyl phosphate + formate + H(+) [RHEA:18457]
  Cofactors: Mg(2+), Mn(2+)
  Function: Catalyzes the conversion of D-ribulose 5-phosphate to formate and 3,4-dihydroxy-2-butanone 4-phosphate.

Sub-pathway: riboflavin from 2-hydroxy-3-oxobutyl phosphate and 5-amino-6-(D-ribitylamino)uracil
Step 1 of 2: 6,7-dimethyl-8-ribityllumazine synthase, gene ribH (WS0295), UniProt Q7MAF0, EC 2.5.1.78
  (2S)-2-hydroxy-3-oxobutyl phosphate + 5-amino-6-(D-ribitylamino)uracil = 6,7-dimethyl-8-(1-D-ribityl)lumazine + phosphate + 2 H2O + H(+) [RHEA:26152]
  Evidence for the pathway: by sequence model
